D-cysteine desulfhydrase (dcyD, b1919, UniProt P76316)

Organism: Escherichia coli K-12 MG1655
EC: 4.4.1.15
General function: Involved in D-cysteine desulfhydrase activity
Specific function: Catalyzes the alpha,beta-elimination reaction of D- cysteine and of several D-cysteine derivatives. It could be a defense mechanism against D-cysteine. Can also catalyze the degradation of 3-chloro-D-alanine

Pathways
Cysteine and methionine metabolism (ec00270)

Metabolites
Ammonia; Ammonium; D-Cysteine; Hydrogen ion; Hydrogen sulfide; Pyruvic acid; S-Carboxymethyl-D-cysteine; Water

Gene Ontology
Function: binding; catalytic activity; cofactor binding; pyridoxal phosphate binding
Process: metabolic process

References
PMID 9278503, PMID 16738553, PMID 9097040, PMID 3908101, PMID 11527960